Organism: Agrobacterium fabrum (strain C58 / ATCC 33970) (Agrobacterium tumefaciens (strain C58))

Sub-pathway: sulfite from sulfate
Member: Adenosine 5'-phosphosulfate reductase, gene cysH (Atu0818), UniProt Q8UH67, EC 1.8.4.10
  [thioredoxin]-disulfide + sulfite + AMP + 2 H(+) = adenosine 5'-phosphosulfate + [thioredoxin]-dithiol [RHEA:21976] PMID:10464198
  Cofactors: [4Fe-4S] cluster
  Location: Cytoplasm
  Evidence for the pathway: by sequence model
Step 1 of 3: Sulfate adenylyltransferase subunit 2, gene cysD (Atu0817), UniProt Q7D0L8, EC 2.7.7.4
  sulfate + ATP + H(+) = adenosine 5'-phosphosulfate + diphosphate [RHEA:18133]
  Function: With CysN forms the ATP sulfurylase (ATPS) that catalyzes the adenylation of sulfate producing adenosine 5'-phosphosulfate (APS) and diphosphate, the first enzymatic step in sulfur assimilation pathway. APS synthesis involves the formation of a high-energy phosphoric-sulfuric acid anhydride bond driven by GTP hydrolysis by CysN coupled to ATP hydrolysis by CysD.
  Evidence for the pathway: by sequence model
Step 1 of 3: Sulfate adenylyltransferase subunit 1, gene cysN (Atu0816), UniProt Q8UH69, EC 2.7.7.4
  sulfate + ATP + H(+) = adenosine 5'-phosphosulfate + diphosphate [RHEA:18133]
  Evidence for the pathway: by sequence model

Pathway: hydrogen sulfide biosynthesis (sulfur metabolism) in Agrobacterium fabrum (strain C58 / ATCC 33970) (Agrobacterium tumefaciens (strain C58)).
